References for The Immune Evasion Protein, ICP47 (ICP47) Family (TC 8.A.72)
============================================================

Oldham, M.L., N. Grigorieff, and J. Chen. (2016). Structure of the transporter associated with antigen processing trapped by herpes simplex virus. Elife 5:.
Oldham, M.L., R.K. Hite, A.M. Steffen, E. Damko, Z. Li, T. Walz, and J. Chen. (2016). A mechanism of viral immune evasion revealed by cryo-EM analysis of the TAP transporter. Nature 529: 537-540.
York, I.A., C. Roop, D.W. Andrews, S.R. Riddell, F.L. Graham, and D.C. Johnson. (1994). A cytosolic herpes simplex virus protein inhibits antigen presentation to CD8+ T lymphocytes. Cell 77: 525-535.